# AHI1-NPHP1 heterodimer

Organism: Homo sapiens
Source: CORUM
Cell line: HEK293 cells
Purification: coimmunoprecipitation
Reference: PMID 23532844

Subunits (2):
- NPHP1 (nephrocystin 1): Nephrocystin-1; 1 copies
- AHI1 (Abelson helper integration site 1): Jouberin; 1 copies

Functions: cilium assembly
